Relations of Homo sapiens CALML4 in Comparative Toxicogenomics Database, through Pathway Commons
Pathway Commons computed the links between genes from records about chemicals. Many just mean that two genes share a chemical or a treatment in the cited papers.

CALML4 has its expression controlled by INS [PMID 28628672]; NOG [PMID 27188386]; PPARA [PMID 19710929].
CALML4 is affected by (-)-demecolcine [PMID 23649840]; 17beta-estradiol [PMID 20106945]; 2,3,7,8-tetrachlorodibenzodioxine [PMID 20106945, 26159488, 33956508]; 3-isobutyl-1-methyl-7H-xanthine [PMID 28628672]; CH-223191 [PMID 28655636]; Copper [PMID 20971185]; N(alpha)-methyl-L-tryptophan [PMID 31054353]; O-methyleugenol [PMID 32234424]; Rosiglitazone [PMID 25572481]; all-trans-retinoic acid [PMID 33167477]; atrazine [PMID 22378314]; belinostat [PMID 26272509, 27188386]; benzo[a]pyrene [PMID 27901495, 32234424]; bisphenol A [PMID 28628672]; bisphenol F [PMID 28628672]; copper(II) sulfate [PMID 19549813]; cyclosporin A [PMID 20106945, 25562108, 27989131]; dexamethasone [PMID 28628672]; dicrotophos [PMID 28302478]; dorsomorphin [PMID 27188386]; endosulfan [PMID 26159488]; entinostat [PMID 26272509, 27188386]; ethyl methanesulfonate [PMID 23649840]; indometacin [PMID 28628672]; lead(0) [PMID 22313790].
CALML4 is affected by methyl methanesulfonate [PMID 23649840]; methylmercury chloride [PMID 28001369]; paracetamol [PMID 22230336, 33387578]; perfluorononanoic acid [PMID 32588087]; phenobarbital [PMID 19159669, 23091169]; phenylmercury acetate [PMID 26272509, 27188386]; pirinixic acid [PMID 19710929]; sodium arsenite [PMID 28595984, 29301061]; thimerosal [PMID 27188386]; troglitazone [PMID 25572481]; urethane [PMID 28818685]; valproic acid [PMID 23179753, 24383497, 24896083, 25192806, 25979313, 26272509 and 3 more]; zoledronic acid [PMID 20977926].